Tryptophan metabolism (KEGG pathway)

100 reactions in ModelSEED biochemistry, ordered through shared intermediates.

1. 3 O2 + 4 o-Aminophenol => 6 H2O + 2 Isophenoxazine
  2-aminophenol:oxygen oxidoreductase (dimerizing), rxn00054; EC 1.10.3.4
2. 2 Acetyl-CoA <=> CoA + Acetoacetyl-CoA
  Acetyl-CoA:acetyl-CoA C-acetyltransferase, rxn00178; EC 2.3.1.9; dG'0 5.7 +/- 0.6 kcal/mol (openTECR)
3. NAD + (S)-3-Hydroxybutyryl-CoA <=> NADH + H+ + Acetoacetyl-CoA
  (S)-3-Hydroxybutanoyl-CoA:NAD+ oxidoreductase, rxn01451; EC 1.1.1.211, 1.1.1.35; dG'0 2.1 +/- 1.7 kcal/mol (openTECR)
4. H2O + L-Tryptophan <=> NH3 + Pyruvate + indol
  L-tryptophan indole-lyase (deaminating; pyruvate-forming), rxn00473; EC 4.1.99.1; dG'0 4.9 +/- 0.3 kcal/mol (openTECR)
5. O2 + indol => 2-Formylaminobenzaldehyde
  Indole:oxygen 2,3-oxidoreductase (decyclizing), rxn01680; EC 1.13.11.17
6. H2O + O2 + L-Tryptophan => NH3 + H2O2 + Indolepyruvate
  L-Tryptophan:oxygen oxidoreductase (deaminating), rxn00477; EC 1.4.3.2
7. S-Adenosyl-L-methionine + Indolepyruvate <=> S-Adenosyl-homocysteine + H+ + 3-Methylindolepyruvate
  S-Adenosyl-L-methionine:(indol-3-yl)pyruvate C-methyltransferase, rxn01449; EC 2.1.1.47
8. O2 + L-Tryptophan => N-Formylkynurenine
  L-tryptophan:oxygen 2,3-oxidoreductase (decyclizing), rxn00478; EC 1.13.11.11, 1.13.11.52
9. H2O + N-Formylkynurenine => Formate + H+ + L-Kynurenine
  N-Formyl-L-kynurenine amidohydrolase, rxn01437; EC 3.5.1.9
10. H2O + L-Kynurenine => L-Alanine + H+ + Anthranilate
  L-Kynurenine hydrolase, rxn00728; EC 3.7.1.3; dG'0 -13.9 +/- 0.6 kcal/mol (eQuilibrator)
11. Anthranilate => 2-Formaminobenzoylacetate
  R00991, rxn00732
12. O2 + L-Tryptophan => H2O + CO2 + Indole-3-acetamide
  L-tryptophan:oxygen 2-oxidoreductase (decarboxylating), rxn00479; EC 1.13.12.3
13. H2O + Indole-3-acetamide => NH3 + Indoleacetate
  Indole-3-acetamide amidohydrolase, rxn02222; EC 3.5.1.4; dG'0 -3.3 +/- 0.6 kcal/mol (eQuilibrator)
14. O2 + H+ + Indoleacetate => CO2 + 3-Methyldioxyindole
  R03092, rxn02218
15. O2 + L-Tryptophan + H+ => CO2 + NH3 + 3-Indoleglycolaldehyde
  L-Tryptophan:oxygen 2'-oxidoreductase (side-chain-cleaving), rxn00480; EC 1.13.99.3
16. 2-Oxoglutarate + L-Tryptophan <=> L-Glutamate + Indolepyruvate
  L-Tryptophan:2-oxoglutarate aminotransferase, rxn00483; EC 2.6.1.27
17. H+ + Indolepyruvate <=> CO2 + Indoleacetaldehyde
  3-(indol-3-yl)pyruvate carboxy-lyase [(2-indol-3-yl)acetaldehyde-forming], rxn01450; EC 4.1.1.43, 4.1.1.74
18. H2O + NAD + Indoleacetaldehyde => NADH + 2 H+ + Indoleacetate
  Indole-3-acetaldehyde:NAD+ oxidoreductase, rxn01937; EC 1.2.1.3; dG'0 -8.6 +/- 0.4 kcal/mol (eQuilibrator)
19. O2 + Indoleacetate => 2-Formaminobenzoylacetate
  R03097, rxn02223; EC 1.13.11.-
20. L-Tryptophan + H+ => CO2 + Tryptamine
  L-Tryptophan decarboxy-lyase, rxn00484; EC 4.1.1.105, 4.1.1.28
21. H2O + O2 + Tryptamine => NH3 + H2O2 + Indoleacetaldehyde
  Tryptamine:oxygen oxidoreductase(deaminating), rxn01564; EC 1.4.3.22, 1.4.3.4, 1.4.3.6
22. H2O + O2 + Indoleacetaldehyde => H2O2 + H+ + Indoleacetate
  indole-3-acetaldehyde:oxygen oxidoreductase, rxn11964; EC 1.2.3.7
23. O2 + Dihydroxyindole => CO2 + H+ + Anthranilate
  2,3-Dihydroxyindole:oxygen 2,3-oxidoreductase (decyclizing), rxn00724; EC 1.13.11.23
24. O2 + Anthranilate + Tetrahydrobiopterin => H2O + Dihydrobiopterin + 3-Hydroxyanthranilate
  Anthranilate,tetrahydrobiopterin:oxygen oxidoreductase (3-hydroxylating), rxn01327; EC 1.14.16.3
25. O2 + 3-Hydroxyanthranilate => 2-Amino-3-carboxymuconate semialdehyde
  3-Hydroxyanthranilate:oxygen 3,4-oxidoreductase (decyclizing), rxn01927; EC 1.13.11.6
26. 2-Amino-3-carboxymuconate semialdehyde => H2O + H+ + Quinolinate
  R04293, rxn02989
27. O2 + L-Tryptophan + Tetrahydrobiopterin => H2O + Dihydrobiopterin + 5-Hydroxy-L-tryptophan
  L-Tryptophan,tetrahydrobiopterin:oxygen oxidoreductase (5-hydroxylating), rxn01325; EC 1.14.16.4
28. 2-Oxoglutarate + 5-Hydroxy-L-tryptophan <=> L-Glutamate + 5-Hydroxyindolepyruvate
  5-Hydroxy-L-tryptophan:2-oxoglutarate aminotransferase, rxn01947; EC 2.6.1.27; dG'0 -1.6 +/- 0.5 kcal/mol (eQuilibrator)
29. 2-Oxoglutarate + L-Kynurenine <=> L-Glutamate + 4-(2-Aminophenyl)-2,4-dioxobutanoate
  L-Kynurenine:2-oxoglutarate aminotransferase, rxn01435; EC 2.6.1.7; dG'0 -1.6 +/- 0.5 kcal/mol (eQuilibrator)
30. 2-Oxoglutarate + 3-Hydroxy-L-kynurenine <=> L-Glutamate + 4-(2-Amino-3-hydroxyphenyl)-2,4-dioxobutanoate
  3-Hydroxy-L-kynurenine:2-oxoglutarate aminotransferase, rxn02912; EC 2.6.1.7; dG'0 -1.6 +/- 0.5 kcal/mol (eQuilibrator)
31. NAD + Indolelactate <=> NADH + H+ + Indolepyruvate
  Indolelactate:NAD+ oxidoreductase, rxn01447; EC 1.1.1.110; dG'0 -4.0 +/- 0.0 kcal/mol (openTECR)
32. NADPH + O2 + H+ + Indolepyruvate => H2O + NADP + CO2 + Indoleacetate
  indole-3-pyruvate monooxygenase, rxn28899; EC 1.14.13.-, 1.14.13.168
33. NAD + Tryptophol <=> NADH + H+ + Indoleacetaldehyde
  indole-3-ethanol:NAD+ oxidoreductase, rxn01938; EC 1.1.1.190; dG'0 6.9 +/- 0.3 kcal/mol (eQuilibrator)
34. NADP + Tryptophol <=> NADPH + H+ + Indoleacetaldehyde
  indole-3-ethanol:NADP+ oxidoreductase, rxn01939; EC 1.1.1.191, 1.1.1.2; dG'0 6.9 +/- 0.3 kcal/mol (eQuilibrator)
35. (S)-3-Hydroxybutyryl-CoA <=> H2O + Crotonyl-CoA
  (S)-3-Hydroxybutanoyl-CoA hydro-lyase, rxn02167; EC 4.2.1.-, 4.2.1.17, 4.2.1.55; dG'0 0.8 +/- 0.3 kcal/mol (openTECR)
36. NADH + O2 + H+ + Kynurenate => NAD + 7,8-Dihydro-7,8-dihydroxykynurenate
  kynurenate:oxygen oxidoreductase (hydroxylating), rxn02463; EC 1.14.99.2
37. NAD + 7,8-Dihydro-7,8-dihydroxykynurenate => NADH + H+ + 7,8-Dihydroxykynurenate
  7,8-dihydro-7,8-dihydroxykynurenate:NAD+ oxidoreductase, rxn02328; EC 1.3.1.18
38. O2 + 7,8-Dihydroxykynurenate => H+ + 5-(3'-Carboxy-3'-oxopropenyl)-4,6-dihydroxypicolinate
  7,8-Dihydroxykynurenate:oxygen 8,8a-oxidoreductase (decyclizing), rxn02329; EC 1.13.11.10
39. NADPH + 5-(3'-Carboxy-3'-oxopropenyl)-4,6-dihydroxypicolinate => NADP + 5-(3'-Carboxy-3'-oxopropyl)-4,6-dihydroxypicolinate
  R04910, rxn03361; EC 1.3.1.-
40. NADPH + O2 + H+ + Kynurenate => NADP + 7,8-Dihydro-7,8-dihydroxykynurenate
  kynurenate:oxygen oxidoreductase (hydroxylating), rxn02464; EC 1.14.99.2
41. O2 + H+ + Acetylindoxyl => H2O + N-Acetylisatin
  acetylindoxyl oxidase, rxn02732; EC 1.7.3.2
42. H2O + NAD + 5-(2'-Formylethyl)-4,6-dihydroxypicolinate => NADH + 2 H+ + 5-(2'-Carboxyethyl)-4,6-dihydroxypicolinate
  R04916, rxn03365; EC 1.2.1.-; dG'0 -9.1 +/- 0.4 kcal/mol (eQuilibrator)
43. H2O + NADP + 5-(2'-Formylethyl)-4,6-dihydroxypicolinate => NADPH + 2 H+ + 5-(2'-Carboxyethyl)-4,6-dihydroxypicolinate
  R04917, rxn03366; EC 1.2.1.-; dG'0 -9.1 +/- 0.4 kcal/mol (eQuilibrator)
44. NADPH + O2 + H+ + L-Cysteine + Indole-3-acetaldoxime <=> 2 H2O + NADP + S-(Indolylmethylthiohydroximoyl)-L-cysteine
  indole-3-acetaldehyde-oxime,NADPH:oxidoreductase, rxn12018; EC 1.14.-.-
45. H2O + S-(Indolylmethylthiohydroximoyl)-L-cysteine => NH3 + Pyruvate + H+ + Indolylmethylthiohydroximate
  R08170, rxn12019; EC 4.4.1.-
46. UDP-glucose + Indolylmethylthiohydroximate <=> UDP + Indolylmethyl-desulfoglucosinolate
  UDP-glucose:N-hydroxy-2-phenylethanethioamide S-beta-D-glucosyltransferase, rxn11701; EC 2.4.1.195
47. 3-phosphoadenylylsulfate + Indolylmethyl-desulfoglucosinolate <=> Adenosine 3-5-bisphosphate + H+ + Glucobrassicin
  R08167, rxn11704; EC 2.8.2.-
48. H2O + Glucobrassicin <=> D-Glucose + Sulfate + H+ + S + 3-Indoleacetonitrile
  Thioglucoside glucohydrolase, rxn02865; EC 3.2.1.147
49. 2 H2O + 3-Indoleacetonitrile => NH3 + Indoleacetate
  3-Indoleacetonitrile aminohydrolase, rxn02219; EC 3.5.5.1
50. 2 NADPH + 2 O2 + L-Tryptophan + 2 H+ => 3 H2O + 2 NADP + CO2 + 3-Indoleacetaldoxime
  L-tryptophan,NADPH:oxygen oxidoreductase (N-hydroxylating, decarboxylating), rxn14002; EC 1.14.13.125
51. 3-Indoleacetaldoxime => H2O + 3-Indoleacetonitrile
  3-Indoleacetaldoxime hydro-lyase, rxn02864; EC 4.99.1.6
52. H2O + Formylanthranilate => Formate + H+ + Anthranilate
  N-Formylanthranilate amidohydrolase, rxn00729; EC 3.5.1.9
53. O2 + Anthranilate + FADH2 => H2O + FAD + 3-Hydroxyanthranilate
  anthranilate,FAD:oxygen oxidoreductase (3-hydroxylating), rxn16359; EC 1.14.14.8
54. 3-Hydroxyanthranilate + Activated methyl group <=> 3-Methoxyanthranilate
  R02671, rxn06213; EC 2.1.1.-
55. NAD + CoA + 2-Oxoadipate <=> NADH + CO2 + Glutaryl-CoA
  2-oxoadipate dehydrogenase complex, rxn01418; EC 1.2.4.2, 1.8.1.4, 2.3.1.61
56. Glutaryl-CoA + A <=> CO2 + Crotonyl-CoA + AH2
  Glutaryl-CoA:(acceptor) 2,3-oxidoreductase (decarboxylating), rxn06172; EC 1.3.99.7
57. H2O + NADH + H+ + o-Aminomuconate => NAD + NH3 + 2-Oxoadipate
  R01937, rxn01421; EC 1.5.1.-
58. H2O + NADPH + H+ + o-Aminomuconate => NADP + NH3 + 2-Oxoadipate
  R01938, rxn01422; EC 1.5.1.-
59. NADPH + O2 + H+ + L-Kynurenine => H2O + NADP + 3-Hydroxy-L-kynurenine
  L-Kynurenine,NADPH:oxygen oxidoreductase (3-hydroxylating), rxn01438; EC 1.14.13.9
60. H2O + 3-Hydroxy-L-kynurenine => L-Alanine + H+ + 3-Hydroxyanthranilate
  3-Hydroxy-L-kynurenine hydrolase, rxn01930; EC 3.7.1.3; dG'0 -13.9 +/- 0.6 kcal/mol (eQuilibrator)
61. 4 O2 + 2 3-Hydroxyanthranilate => 2 H2O2 + 2 H+ + 2 O2- + Cinnavalininate
  R02670, rxn11962; EC 1.11.1.21, 1.11.1.6
62. S-Adenosyl-L-methionine + Tryptamine <=> S-Adenosyl-homocysteine + H+ + N-Methyltryptamine
  S-Adenosyl-L-methionine:amine N-methyltransferase, rxn01565; EC 2.1.1.49
63. H+ + 5-Hydroxy-L-tryptophan => CO2 + Serotonin
  5-Hydroxy-L-tryptophan decarboxy-lyase, rxn01948; EC 4.1.1.28
64. H2O + O2 + Serotonin => NH3 + H2O2 + 5-Hydroxyindoleacetaldehyde
  5-Hydroxytryptamine:oxygen oxidoreductase(deaminating)(flavin-containing), rxn02081; EC 1.4.3.4
65. H2O + NAD + 5-Hydroxyindoleacetaldehyde => NADH + 2 H+ + 5-Hydroxyindoleacetate
  5-Hydroxyindoleacetaldehyde:NAD+ oxidoreductase, rxn03354; EC 1.2.1.3; dG'0 -8.6 +/- 0.4 kcal/mol (eQuilibrator)
66. S-Adenosyl-L-methionine + 5-Hydroxyindoleacetate <=> S-Adenosyl-homocysteine + H+ + 5-Methoxyindoleacetate
  S-Adenosyl-L-methionine:N-acetylserotonin O-methyltransferase, rxn03356; EC 2.1.1.4
67. O2 + 5-Hydroxy-L-tryptophan => 5-Hydroxy-N-formylkynurenine
  5-hydroxy-L-tryptophan:oxygen 2,3-dioxygenase (indole-decyclizing), rxn01949; EC 1.13.11.52
68. H2O + 5-Hydroxy-N-formylkynurenine => Formate + H+ + 5-Hydroxykynurenine
  Aryl-formylamine amidohydrolase, rxn03362; EC 3.5.1.9
69. H+ + 5-Hydroxykynurenine => CO2 + 5-Hydroxykynurenamine
  5-Hydroxykynurenamine decarboxy-lyase, rxn03360; EC 4.1.1.28
70. O2 + 5-Hydroxykynurenamine => NH3 + H2O2 + Quinoline-4,6-diol
  5-Hydroxykynurenamine:oxygen oxidoreductase(deaminating)(flavin-containing), rxn03359; EC 1.4.3.4
71. O2 + Serotonin => Formyl-5-hydroxykynurenamine
  5-hydroxytryptamine:oxygen 2,3-dioxygenase (indole-decyclizing), rxn02082; EC 1.13.11.52
72. S-Adenosyl-L-methionine + Serotonin <=> S-Adenosyl-homocysteine + H+ + N-Methylserotonin
  S-Adenosyl-L-methionine:amine N-methyltransferase, rxn02083; EC 2.1.1.49
73. Acetyl-CoA + Serotonin <=> CoA + H+ + N-Acetylserotonin
  Acetyl-CoA:aralkylamine N-acetyltransferase, rxn02084; EC 2.3.1.87; dG'0 -5.2 +/- 0.5 kcal/mol (eQuilibrator)
74. S-Adenosyl-L-methionine + N-Acetylserotonin <=> S-Adenosyl-homocysteine + H+ + Melatonin
  S-Adenosyl-L-homocysteine:N-acetylserotonin O-methyltransferase, rxn02244; EC 2.1.1.4
75. O2 + Melatonin => Formyl-N-acetyl-5-methoxykynurenamine
  melatonin:oxygen 2,3-dioxygenase (indole-decyclizing), rxn02592; EC 1.13.11.52
76. H2O + o-Aminomuconate => NH3 + 4-Oxalocrotonate
  2-aminomuconate aminohydrolase, rxn02743; EC 3.5.99.5; dG'0 -6.6 +/- 0.6 kcal/mol (eQuilibrator)
77. H2O + NAD + 2-Aminomuconate semialdehyde => NADH + 2 H+ + o-Aminomuconate
  2-Aminomuconate semialdehyde:NAD+ 6-oxidoreductase, rxn02744; EC 1.2.1.32; dG'0 -8.5 +/- 0.4 kcal/mol (eQuilibrator)
78. H2O + N-Formylkynurenine => L-Alanine + H+ + Formylanthranilate
  Formylkynurenine hydrolase, rxn02767; EC 3.7.1.3; dG'0 -13.9 +/- 0.6 kcal/mol (eQuilibrator)
79. Pyruvate + L-Tryptophan <=> L-Alanine + Indolepyruvate
  RXN-10139.c, rxn20881; EC 2.6.1.-, 2.6.1.99
80. 8-Methoxykynurenate => Xanthurenate
  R03955, rxn02781; EC 2.1.1.-
81. S-Adenosyl-L-methionine + Xanthurenate <=> S-Adenosyl-homocysteine + H+ + 8-Methoxykynurenate
  unnamed reaction, rxn39437
82. Indole-3-acetamide <=> H2O + 3-Indoleacetonitrile
  Indole-3-acetamide hydro-lyase, rxn02823; EC 4.2.1.84
83. H+ + 3-Hydroxy-L-kynurenine => CO2 + 3-Hydroxykynurenamine
  R04172, rxn02913; EC 4.1.1.-
84. O2 + 3-Hydroxykynurenamine => NH3 + H2O2 + Quinoline-4,8-diol
  3-Hydroxykynurenamine:oxygen oxidoreductase(deaminating)(flavin-containing), rxn03358; EC 1.4.3.4
85. H+ + 2-Amino-3-carboxymuconate semialdehyde => CO2 + 2-Aminomuconate semialdehyde
  2-Amino-3-carboxymuconate semialdehyde carboxy-lyase, rxn03003; EC 4.1.1.45
86. 5-Hydroxyindoleacetate => 5-Hydroxyindoleacetylglycine
  R04906, rxn03357; EC 6.3.2.-
87. O2 + Melatonin + Reduced flavoprotein <=> H2O + 6-Hydroxymelatonin + Oxidized flavoprotein
  substrate,reduced-flaboprotein:oxygen oxidoreductase (RH-hydroxylating or -epoxidizing), rxn06427; EC 1.14.14.1
88. NADPH + O2 + H+ + indol => H2O + NADP + Indoxyl
  R02339, rxn11560; EC 1.14.16.-
89. H2O + O2 + 5-Hydroxyindoleacetaldehyde => H2O2 + H+ + 5-Hydroxyindoleacetate
  5-hydroxyindoleacetaldehyde:oxygen oxidoreductase, rxn11631; EC 1.2.3.1
90. 5-Hydroxykynurenine + 2-Oxo acid <=> 4-(2-Amino-5-hydroxyphenyl)-2,4-dioxobutanoate + Amino acid
  5-Hydroxykynurenine:2-oxoglutarate aminotransferase, rxn11632; EC 2.6.1.-
91. 5-Methyltetrahydrofolate + Serotonin => Tetrahydrofolate + 5-MeOT
  serotonin O-methyltransferase, rxn11970; EC 2.1.1.-
92. N-Hydroxyl-tryptamine <=> 2 H+ + 3-Indoleacetaldoxime
  N-hydroxyl-tryptamine oxidoreductase, rxn14001; EC 2.5.1.-
93. NADPH + O2 + H+ + L-Cysteine + 3-Indoleacetaldoxime => 2 H2O + NADP + S-(Indolylmethylthiohydroximoyl)-L-cysteine
  indole-3-acetaldehyde-oxime,NADPH:oxidoreductase, rxn14354
94. NADPH + O2 + Tryptamine => H2O + NADP + N-Hydroxyl-tryptamine
  tryptamine,NADPH:oxygen oxidoreductase (N-hydroxylating), rxn14082; EC 1.14.13.-
95. H2O + Glucobrassicin <=> Sulfate + H+ + S + beta-D-Glucose + 3-Indoleacetonitrile
  Thioglucoside glucohydrolase, rxn15446; EC 3.2.1.147
96. H2O + Glucobrassicin <=> Sulfate + H+ + S + 3-Indoleacetonitrile + alpha-D-Glucose
  Thioglucoside glucohydrolase, rxn15447; EC 3.2.1.147
97. 3-Indoleacetaldoxime => Indoleacetaldehyde
  R08606, rxn15763; EC 1.7.3.-
98. indol => Indoleacetate
  R08609, rxn15765; EC 2.5.1.-
99. Glutaryl-CoA + Electron-transferring flavoprotein <=> CO2 + Crotonyl-CoA + Reduced electron-transferring flavoprotein
  glutaryl-CoA:electron-transfer flavoprotein 2,3-oxidoreductase (decarboxylating), rxn39343
100. S-Adenosyl-L-methionine + 3-Hydroxyanthranilate <=> S-Adenosyl-homocysteine + H+ + 3-Methoxyanthranilate
  unnamed reaction, rxn39351